Caption: Integrated biosynthetic network and precursor origins of plant tocochromanol The diagram integrates the shikimate, methylerythritol phosphate (MEP), and chlorophyll‐degradation pathways that collectively supply precursors for tocochromanol biosynthesis. Homogentisate (HGA) is derived from tyrosine via the shikimate pathway, while phytyl diphosphate (PDP) and geranylgeranyl pyrophosphate (GGPP) originate from the MEP pathway or phytol recycling through chlorophyll metabolism. Key enzymatic steps (VTE1–VTE7, HPPD, HGGT, GGDR) and their associated intermediates are shown. Color‐coding differentiates metabolic modules, intermediates, and tocopherol derivatives, highlighting the compartmental and biochemical integration that underpins tocochromanol biosynthesis. Abbreviations of metabolites: DMAPP, dimethylallyl pyrophosphate; DMGGBQ, 2,3‐dimethyl‐5‐geranylgeranylbenzoquinol; DMPBQ, 2,3‐dimethyl‐6‐phytyl‐1,4‐benzoquinone; DMSBQ, 2,6‐dimethoxy‐1,4‐benzoquinone. 4‐HPP, 4‐hydroxyphenylpyruvate; DMTHGGBQ, 2,3‐dimethyl‐6‐tetrahydrogeranylgeranyl‐1,4‐benzoquinol; GGPP, geranylgeranyl pyrophosphate; HGA, homogentisate; IPP, isopentenyl diphosphate; MAA, 4‐maleyl‐acetoacetate; MGGBQ, 2‐methyl‐6‐geranylgeranyl‐1,4‐benzoquinol; MPBQ, 2‐methyl‐6‐phytyl‐1,4‐benzoquinol; MSBQ, 2‐methyl‐6‐solanesyl‐1,4‐benzoquinol; MTHGGBQ, 2‐methyl‐6‐tetrahydrogeranylgeranyl‐1,4‐benzoquinol; PC‐8, plastochromanol‐8. PDP, phytyl diphosphate; SPP, solanesyl diphosphate; THGGPP, tetrahydrogeranylgeranyl pyrophosphate. Abbreviations of enzymes: ADH, arogenate dehydrogenase; CLD1, chlorophyll dephytase 1; GGDR, geranylgeranyl diphosphate reductase; GGPPS, geranylgeranyl pyrophosphate synthase; HGGT, homogentisate geranylgeranyltransferase; HGO, homogentisate 1,2‐dioxygenase; HPPD, 4‐hydroxyphenylpyruvate dioxygenase; HST, homogentisate solanesyltransferase; PAT, prephenate aminotransferase; PPH, pheophorbide hydrolase; TAT, tyrosine aminotransferase; Tyr1, prephenate dehydrogenase; TyrA, chorismate mutase; VTE1, tocopherol cyclase; VTE2, homogentisate phytyltransferase; VTE3, 2‐methyl‐6‐phytyl‐1,4‐benzoquinol; VTE4, γ‐tocopherol methyltransferase; VTE5, phytol kinase; VTE6, phytyl phosphate kinase; VTE7, seed‐specific alpha/beta hydrolase
Paper: A century of vitamin E research: The innovative journey from basic biology to synthetic bio‐manufacturing. Ruiqi Zhang, et al. J Integr Plant Biol. 2026 Mar 22;68(4). PMC13084219, F4
Pathway figure: Century of vitamin E research: The innovative journey from basic biology to synthetic bio‐manufacturing
